OR4F15 (Homo sapiens): relations recorded in Comparative Toxicogenomics Database
Pathway Commons computed the links between genes from records about chemicals. Many just mean that two genes share a chemical or a treatment in the cited papers.

OR4F15 is affected by CGP 52608 [PMID 28238834]; Resveratrol [PMID 23557933]; benzo[a]pyrene [PMID 27901495]; cadmium atom [PMID 35301059].
OR4F15 is in a complex with RORA.